ADP-L-glycero-beta-D-manno-heptose biosynthesis in Escherichia coli O7:K1 (strain IAI39 / ExPEC)

Class: Nucleotide-sugar biosynthesis

Sub-pathway: ADP-L-glycero-beta-D-manno-heptose from D-glycero-beta-D-manno-heptose 7-phosphate
Step 1 of 4: Bifunctional protein HldE, gene hldE (ECIAI39_3548), UniProt B7NJR5, EC 2.7.1.167, 2.7.7.70
  D-glycero-beta-D-manno-heptose 7-phosphate + ATP = D-glycero-beta-D-manno-heptose 1,7-bisphosphate + ADP + H(+) [RHEA:27473]
  D-glycero-beta-D-manno-heptose 1-phosphate + ATP + H(+) = ADP-D-glycero-beta-D-manno-heptose + diphosphate [RHEA:27465]
  Function: Catalyzes the phosphorylation of D-glycero-D-manno-heptose 7-phosphate at the C-1 position to selectively form D-glycero-beta-D-manno-heptose-1,7-bisphosphate.
  Function: Catalyzes the ADP transfer from ATP to D-glycero-beta-D-manno-heptose 1-phosphate, yielding ADP-D-glycero-beta-D-manno-heptose.
  Evidence for the pathway: by sequence model
Step 3 of 4: Bifunctional protein HldE, gene hldE (ECIAI39_3548), UniProt B7NJR5, EC 2.7.1.167, 2.7.7.70
  D-glycero-beta-D-manno-heptose 7-phosphate + ATP = D-glycero-beta-D-manno-heptose 1,7-bisphosphate + ADP + H(+) [RHEA:27473]
  D-glycero-beta-D-manno-heptose 1-phosphate + ATP + H(+) = ADP-D-glycero-beta-D-manno-heptose + diphosphate [RHEA:27465]
  Evidence for the pathway: by sequence model
Step 4 of 4: ADP-L-glycero-D-manno-heptose-6-epimerase, gene hldD (ECIAI39_4139), UniProt B7NPC7, EC 5.1.3.20
  ADP-D-glycero-beta-D-manno-heptose = ADP-L-glycero-beta-D-manno-heptose [RHEA:17577]
  Cofactors: NADP(+)
  Evidence for the pathway: by sequence model
